Organism: Mus musculus
Source: CORUM 5.0

Subunits:
- Bcl10
- Card9
- Malt1

Complex: Bcl10-Card9-Malt1 complex